Reaction: ATP + 1-Deoxy-D-fructose <-> ADP + 1-Deoxy-D-fructose 6-phosphate (SABIO-RK)

Rattus norvegicus: hexokinase (EC 2.7.1.1), Hk2 (P27881). Source: Studies of 1-deoxy-D-fructose, 1-deoxy-D-glucitol, and 1-deoxy-D-minnitol as antimetabolites (PMID 135580).
  - ATP + 1-Deoxy-D-fructose => ADP + 1-Deoxy-D-fructose 6-phosphate; tissue skeletal muscle; rate law Michaelis-Menten; pH 8, 30 °C; concentration(ATP) 0.005 M, Km(1-Deoxy-D-fructose) 0.28 ± 0.099 M
Saccharomyces cerevisiae: hexokinase (EC 2.7.1.1). Source: Studies of 1-deoxy-D-fructose, 1-deoxy-D-glucitol, and 1-deoxy-D-minnitol as antimetabolites (PMID 135580).
  - ATP + 1-Deoxy-D-fructose => 1-Deoxy-D-fructose 6-phosphate + ADP; rate law Michaelis-Menten; pH 8, 30 °C; Km(1-Deoxy-D-fructose) 0.614 ± 0.062 M, concentration(ATP) 0.005 M
Saccharomyces cerevisiae: hexokinase (EC 2.7.1.1), HXK2 (P04807). Source: Substrate synergism and the kinetic mechanism of yeast hexokinase (PMID 7041974).
  - ATP + 1-Deoxy-D-fructose => 1-Deoxy-D-fructose 6-phosphate + ADP; cofactor Mg2+; rate law Random Bi Bi; pH 8, 25 °C; Vmax 0.018, Km(1-Deoxy-D-fructose) 0.155 M, Vmax/Km(ATP) 0.00053, specific enz. activity 2.217e-06 to 5.55e-06 katal l^-1, Km(ATP) 0.00216 ± 5e-05 M
  - 1-Deoxy-D-fructose + ATP => ADP + 1-Deoxy-D-fructose 6-phosphate; cofactor Mg2+; rate law Random Bi Bi; pH 8, 25 °C; specific enz. activity 2.217e-06 to 5.55e-06 katal l^-1, Vmax 0.018, Kd(ATP) 0.00216 ± 5e-05 M, Km(1-Deoxy-D-fructose) 0.155 ± 0.009 M, Km(ATP) 0.00216 ± 5e-05 M, Kd(1-Deoxy-D-fructose) 0.155 ± 0.009 M